tocopherol C-methyltransferase
EC 2.1.1.95
Class: Transferases > Transferring one-carbon groups > Methyltransferases
Systematic name: S-adenosyl-L-methionine:gamma-tocopherol 5-C-methyltransferase
Also called: gamma-tocopherol methyltransferase; VTE4 (gene name); S-adenosyl-L-methionine:gamma-tocopherol 5-O-methyltransferase (incorrect); tocopherol O-methyltransferase (incorrect)

Reaction:
(1) S-adenosyl-L-methionine + gamma-tocopherol = S-adenosyl-L-homocysteine + alpha-tocopherol
(2) S-adenosyl-L-methionine + delta-tocopherol = S-adenosyl-L-homocysteine + beta-tocopherol
(3) S-adenosyl-L-methionine + gamma-tocotrienol = S-adenosyl-L-homocysteine + alpha-tocotrienol
(4) S-adenosyl-L-methionine + delta-tocotrienol = S-adenosyl-L-homocysteine + beta-tocotrienol

Reactions in KEGG:
S-Adenosyl-L-methionine + gamma-Tocopherol <=> S-Adenosyl-L-homocysteine + alpha-Tocopherol (R07236)
delta-Tocopherol + S-Adenosyl-L-methionine <=> beta-Tocopherol + S-Adenosyl-L-homocysteine (R07504)
S-Adenosyl-L-methionine + gamma-Tocotrienol <=> S-Adenosyl-L-homocysteine + alpha-Tocotrienol (R10491)
S-Adenosyl-L-methionine + delta-Tocotrienol <=> S-Adenosyl-L-homocysteine + beta-Tocotrienol (R10492)

Substrates:
S-adenosyl-L-methionine; gamma-tocopherol; delta-tocopherol; gamma-tocotrienol; delta-tocotrienol

Products:
S-adenosyl-L-homocysteine; alpha-tocopherol; beta-tocopherol; alpha-tocotrienol; beta-tocotrienol

Pathways:
Ubiquinone and other terpenoid-quinone biosynthesis (map00130)
Metabolic pathways (map01100)
Biosynthesis of secondary metabolites (map01110)

Comment:
The enzymes from plants and photosynthetic bacteria have similar efficiency with the gamma and delta isomers of tocopherols and tocotrienols.

Orthologs:
tocopherol O-methyltransferase (K05928): Arabidopsis G-TMT

History:
EC 2.1.1.95 created 1989, modified 2013, modified 2019

References:
Camara B and d'Harlingue A. Demonstration and solubilization of S-adenosylmethionine: gamma-tocopherol methyltransferase from Capsicum chromoplasts. Plant Cell Rep 4:31-2 (1985) PMID:24253640
Koch M et al. Characterization of gamma-tocopherol methyltransferases from Capsicum annuum L and Arabidopsis thaliana. Eur J Biochem 270:84-92 (2003) PMID:12492478
Zhang GY et al. Increased alpha-tocotrienol content in seeds of transgenic rice overexpressing Arabidopsis gamma-tocopherol methyltransferase. Transgenic Res 22:89-99 (2013) PMID:22763462
